Data on one enzyme class from the literature (BRENDA) (part 3 of 3)
Reaction: n ATP + n H2O + a microtubule = n ADP + n phosphate + (n+1) alpha/beta tubulin heterodimers
Reaction and mechanism in Mus musculus: n ATP + n H2O + a microtubule = n ADP + n phosphate + (n+1) alpha/beta tubulin heterodimers (another member of the AAA-ATPase family, active in splitting microtubules into tubulin dimers in the centrosome) [McNally 1998]
Natural substrates and products in Mus musculus: ATP + H2O -> ADP + phosphate [McNally 1998, Toyo-Oka 2005]; GTP + H2O -> GDP + phosphate [McNally 1998]
Substrates and products in Mus musculus: ATP + H2O -> ADP + phosphate (binding of either microtuble or C-terminal domain of adaptor-p80 stimulates the ATPase activity of p60-katanin) [Iwaya 2012]
Inhibitors (-) in Mus musculus: Ca2+ (inhibits microtuble severing activity) [Iwaya 2012]
Function in Mus musculus: physiological function (katanin p60, a microtubule-severing enzyme plays a key role in cytoskeletal reorganization during various cellular events in an ATP-dependent manner) [Iwaya 2010]; physiological function (katanin is a negative regulator of microtubule minus-end stabilization by CAMSAPs proteins) [Jiang 2018]
Localisation in Mus musculus: centrosome [Toyo-Oka 2005]; nucleus [Toyo-Oka 2005]
Source tissue in Mus musculus: brain [McNally 1998]; brain (granule cells isolated from cerebellum) [Toyo-Oka 2005]; neuron (cortical neurons isolated from fetal cortex) [Toyo-Oka 2005]
Variants in Mus musculus: K255A (mutant, dominant inhibitor of mouse p60, fused with RFP driven by CMV promoter) [Toyo-Oka 2005]; K255A (no ATPase activity) [Iwaya 2012]
Subunits in Mus musculus: homohexamer [Toyo-Oka 2005]; a single domain isolated from the N-terminus of mouse katanin P60 binds to tubulin [Iwaya 2010]; heterodimer (p60-katanin (hexameric ring), adaptor-p80) [Iwaya 2012]; the enzyme consists two subunits, the catalytic p60 subunit and the p80 subunit. ADP-bound p60 is typically monomeric and exchange of ADP to ATP induces hexamerization. The hexameric p60 subunit is active alone, its association with the p80 subunit greatly enhances both the microtubule-binding and microtubule-severing activities of katanin. The interaction between the two katanin subunits is mediated by the p60-MIT domain and the p80 C-terminal domain [Rezabkova 2017]
Crystal structure in Mus musculus: the structure of kp60-NTD reveals a striking similarity to those of the microtubule interacting and trafficking domains (MIT). The arragnement of helices 2 and 3 is well conserved between kp60-NTD and the MIT domain from Vps4, a homologous protein that promotes disassembly of the endosomal sorting complexes required for transport III membrane skeleton complex. The positively charged surface formed by helices 2 and 3 binds tubulin [Iwaya 2010]; high-resolution structure of the heterodimeric complex of p60-microtubule interacting and trafficking domain and the p80 C-terminal domain is determined by X-ray crystallography [Rezabkova 2017]
Cloning in Mus musculus: baculo system for pull-down assay, TNT in vitro translation kit for S35-Met-labeled recombinant protein, cloned into pEGFP or pcDNA3.1 for transfection of COS-7 cells for immuno precipitation [Toyo-Oka 2005]; a glutathione S-transferase-tagged form of kp60-NTD expressed in Escherichia coli BL21 (DE3) [Iwaya 2010]; adaptor-p80 fragments expressed in Escherichia coli BL21(DE3), GST tagged p60-katanin expressed in Escherichia coli JM109 [Iwaya 2012]; mouse p80-CTD (residues 481-658) are cloned into a modified version of the pET-15b vector, pHisTrx2, which includes Escherichia coli thioredoxin A as a fusion protein after the His6 tag [Rezabkova 2017]; expression of the p60N/p80C complex in Escherichiacoli BL21 (DE3) cells [Jiang 2018]
Purification in Mus musculus: recombinant glutathione S-transferase-tagged form kp60-NTD, affinity purification on glutathione-Sepharose and dialysis [Iwaya 2010]; GST tagged p60-katanin purified using glutathione-Sepharose [Iwaya 2012]
Reaction and mechanism in Strongylocentrotus purpuratus: n ATP + n H2O + a microtubule = n ADP + n phosphate + (n+1) alpha/beta tubulin heterodimers (another member of the AAA-ATPase family, active in splitting microtubules into tubulin dimers in the centrosome) [McNally 1993, McNally 1996, Hartman 1998, Lohret 1998, McNally 1998, Lohret 1999, Ahmad 1999]
Natural substrates and products in Strongylocentrotus purpuratus: ATP + H2O -> ADP + phosphate [McNally 1993, McNally 1996, Hartman 1998, Lohret 1998, McNally 1998, Lohret 1999, Ahmad 1999]; GTP + H2O -> GDP + phosphate [McNally 1993, McNally 1996, Hartman 1998, Lohret 1998, McNally 1998, Lohret 1999, Ahmad 1999]
Inhibitors (-) in Strongylocentrotus purpuratus: ADP (inhibits both ATPase and severing activities) [McNally 1993]; ATPgammaS [McNally 1993, Lohret 1998]; ADP [Lohret 1998]
kcat in Strongylocentrotus purpuratus: 0.005 s-1 for ATP (p60/p80 heterodimer) [Hartman 1998]
Localisation in Strongylocentrotus purpuratus: cytoplasm [McNally 1993, Ahmad 1999]; endoplasmic reticulum [McNally 1993]; Golgi apparatus [McNally 1993]; centrosome [McNally 1996, Hartman 1998, Lohret 1998, McNally 1998]
Source tissue in Strongylocentrotus purpuratus: egg (unfertilized) [McNally 1996]; embryo [McNally 1996, Hartman 1998, McNally 1998]; egg [Hartman 1998, McNally 1998, Ahmad 1999]; oocyte [Lohret 1998, Lohret 1999]
Subunits in Strongylocentrotus purpuratus: dimer (1 * 81000 + 1 * 60000, SDS-PAGE) [McNally 1993]; dimer [McNally 1996]; dimer (1 * 80000 + 1 * 60000, SDS-PAGE) [Hartman 1998, McNally 1998, Lohret 1999, Ahmad 1999]
Molecular weight in Strongylocentrotus purpuratus: 60000 Da (gel filtration) [McNally 1993]; 81000 Da (gel filtration) [McNally 1993]; 60000 Da (1 * 80000 + 1 * 60000, SDS-PAGE) [Hartman 1998, McNally 1998, Lohret 1999, Ahmad 1999]; 80000 Da (1 * 80000 + 1 * 60000, SDS-PAGE) [Hartman 1998, McNally 1998, Lohret 1999, Ahmad 1999]; 60000 Da [Lohret 1998]
Cloning in Strongylocentrotus purpuratus: isolation of cDNA clones for the p60 and p80 subunits, heterologous expression of p60 in Sf9 cell baculovirus system [Hartman 1998, McNally 1998]
Purification in Strongylocentrotus purpuratus: copurification of p81 and p60 [McNally 1993]
Reaction and mechanism in Chlamydomonas reinhardtii: n ATP + n H2O + a microtubule = n ADP + n phosphate + (n+1) alpha/beta tubulin heterodimers (another member of the AAA-ATPase family, active in splitting microtubules into tubulin dimers in the centrosome) [McNally 1993, Lohret 1998, McNally 1998, Lohret 1999, Quarmby 2000]
Natural substrates and products in Chlamydomonas reinhardtii: ATP + H2O -> ADP + phosphate [McNally 1993, Lohret 1998, McNally 1998, Lohret 1999, Quarmby 2000]; GTP + H2O -> GDP + phosphate [McNally 1993, Lohret 1998, McNally 1998, Lohret 1999, Quarmby 2000]
Metals and ions in Chlamydomonas reinhardtii: Ca2+ [Lohret 1998]
Inhibitors (-) in Chlamydomonas reinhardtii: ADP [McNally 1993, Lohret 1998]; ATPgammaS [McNally 1993, Lohret 1998]
Localisation in Chlamydomonas reinhardtii: cytoplasm [McNally 1993]; endoplasmic reticulum [McNally 1993]; Golgi apparatus [McNally 1993]
Source tissue in Chlamydomonas reinhardtii: flagellate (axoneme) [Dymek 2004]
Subunits in Chlamydomonas reinhardtii: dimer [McNally 1993]; dimer (1 * 80000 + 1 * 60000, SDS-PAGE) [McNally 1998, Lohret 1999, Quarmby 2000]; x * 84000, deduced from genen sequence [Dymek 2004]
Molecular weight in Chlamydomonas reinhardtii: 55000 Da (Western analysis using a polyclonal antibody against the 60 kDa subunit of human katanin) [Lohret 1998]; 60000 Da (1 * 80000 + 1 * 60000, SDS-PAGE) [McNally 1998, Lohret 1999, Quarmby 2000]; 80000 Da (1 * 80000 + 1 * 60000, SDS-PAGE) [McNally 1998, Lohret 1999, Quarmby 2000]; 52000 Da (proteolytic product of the p60 subunit, SDS-PAGE) [Lohret 1999]; 60100 Da (theoretical value, calculated from amino acid sequence) [Lohret 1999]; 62000 Da (recombinant Cp60) [Lohret 1999]; 84000 Da (x * 84000, deduced from genen sequence) [Dymek 2004]
Cloning in Chlamydomonas reinhardtii: cloning of Cp60 katanin cDNA, expressed in Escherichia coli BL21(DE3) [Lohret 1999]
Purification in Chlamydomonas reinhardtii: p60, 60 kDa catalytic subunit [Lohret 1999]
Natural substrates and products in Oryza sativa: ATP + H2O -> ADP + phosphate [Komorisono 2005]
Source tissue in Oryza sativa: flower [Komorisono 2005]; leaf [Komorisono 2005]; root [Komorisono 2005]; seedling [Komorisono 2005]; shoot apex [Komorisono 2005]; stem [Komorisono 2005]
Variants in Oryza sativa: A323V (mutant dgl1-1, exhibits different response to gibberellin and/or brassinosteroid) [Komorisono 2005]; D483N (mutant dgl1-2, exhibits different response to gibberellin and/or brassinosteroid) [Komorisono 2005]; DELTA241-408 (mutant dgl1-3, exhibits different response to gibberellin and/or brassinosteroid) [Komorisono 2005]
Molecular weight in Oryza sativa: 60000 Da (SDS-PAGE, Western blot analysis) [Komorisono 2005]
Reaction and mechanism in Xenopus laevis: n ATP + n H2O + a microtubule = n ADP + n phosphate + (n+1) alpha/beta tubulin heterodimers (another member of the AAA-ATPase family, active in splitting microtubules into tubulin dimers in the centrosome) [McNally 1993, McNally 1996, Hartman 1998, Lohret 1998, McNally 1998, Lohret 1999, Quarmby 2000]
Natural substrates and products in Xenopus laevis: ATP + H2O -> ADP + phosphate [McNally 1993, McNally 1996, Hartman 1998, Lohret 1998, McNally 1998, Lohret 1999, Quarmby 2000]; GTP + H2O -> GDP + phosphate [McNally 1993, McNally 1996, Hartman 1998, Lohret 1998, McNally 1998, Lohret 1999, Quarmby 2000]
Substrates and products in Xenopus laevis: ATP + H2O + microtubule -> ADP + phosphate + alpha/beta tubulin heterodimers [Bailey 2015]
Inhibitors (-) in Xenopus laevis: microtubule-severing activity of purified enzyme is inhibited by interphase Xenopus extracts, due to at least 4 separable components, inhibition is reversed by cyclinB/cdk1 [McNally 2002]
Localisation in Xenopus laevis: centrosome [McNally 1996, Hartman 1998, Lohret 1998, McNally 1998]
Source tissue in Xenopus laevis: egg [McNally 1996, Hartman 1998, McNally 1998, Quarmby 2000]; oocyte [Lohret 1998, Lohret 1999]
Subunits in Xenopus laevis: dimer [McNally 1993, Hartman 1998, McNally 1998, Lohret 1999, Quarmby 2000]; dimer (1 * 81000 + 1 * 60000, SDS-PAGE) [McNally 1996]
Molecular weight in Xenopus laevis: 60000 Da (1 * 81000 + 1 * 60000, SDS-PAGE) [McNally 1996]; 81000 Da (1 * 81000 + 1 * 60000, SDS-PAGE) [McNally 1996]
Reaction and mechanism in Gallus gallus: n ATP + n H2O + a microtubule = n ADP + n phosphate + (n+1) alpha/beta tubulin heterodimers (another member of the AAA-ATPase family, active in splitting microtubules into tubulin dimers in the centrosome) [McNally 1998]
Natural substrates and products in Gallus gallus: ATP + H2O -> ADP + phosphate [McNally 1998, Nurminsky 2007]; GTP + H2O -> GDP + phosphate [McNally 1998]
Activators (+) in Gallus gallus: Protein kinase C (adseverin upregulation is linked to the chondrocyte maturation program and is regulated by PKC) [Nurminsky 2007]
Source tissue in Gallus gallus: chondrocyte [Nurminsky 2007]
Cloning in Gallus gallus: cloned in pDsRed vector for transfection of chondrocytes [Nurminsky 2007]
Natural substrates and products in Tetrahymena thermophila: ATP + H2O + microtubule -> ADP + phosphate + alpha/beta tubulin heterodimers (katanin-dependent severing of microtubules is important for proper execution of key cellular activities including cell division, migration, and differentiation) [Waclawek 2017]
Substrates and products in Tetrahymena thermophila: ATP + H2O + microtubule -> ADP + phosphate + alpha/beta tubulin heterodimers (activity of katanin requires specific domains of both p60 KAT1p catalytic subunit and p80 KAT3p regulatory subunit. In addition to its activating role, p80 can also contribute to the inhibition of p60 KAT1p. Increased levels of tubulin polyglutamylation correlates with a relocalization of p60 KAT1p to glutamylated microtubules, suggesting that binding of katanin subunits to microtubules is regulated differently and that initial binding of katanin p60 KAT1p but not p80 KAT3p is stimulated by glutamylation) [Waclawek 2017]
Activators (+) in Tetrahymena thermophila: p80 KAT3p (dual character of p80 KAT3p as both an activator and a repressor of p60 KAT1p) [Waclawek 2017]
Inhibitors (-) in Tetrahymena thermophila: p80 KAT3p (dual character of p80 KAT3p as both an activator and a repressor of p60 KAT1p) [Waclawek 2017]
Function in Tetrahymena thermophila: physiological function (katanin-dependent severing of microtubules is important for proper execution of key cellular activities including cell division, migration, and differentiation) [Waclawek 2017]
Expression in Tetrahymena thermophila: up-regulated (overexpression of both, p80 KAT3p and p60 KAT1p enhances the rate of disassembly of microtubular structures as compared with overexpression of p60 KAT1p alone) [Waclawek 2017]
Localisation in Tetrahymena thermophila: microtubule (p60 KAT1p localizes near the basal bodies and in cilia, but also co-localizes with the microtubules of the contractile vacuole. Increased levels of tubulin polyglutamylation correlates with a relocalization of p60 KAT1p to glutamylated microtubules) [Waclawek 2017]
Subunits in Tetrahymena thermophila: heterodimer (composed of an AAA domain catalytic subunit, p60, and a regulatory subunit, a WD40 repeat protein, p80) [Waclawek 2017]
Natural substrates and products in Danio rerio: ATP + H2O -> ADP + phosphate [Wood 2006]
Inhibitors (-) in Danio rerio: spg4atg1 (morpholino antisense oligonucleotide for blocking translation of spg4 mRNA) [Wood 2006]; spg4exon7 (morpholino antisense oligonucleotide for blocking correct splicing of spg4 mRNA) [Wood 2006]
Source tissue in Danio rerio: neuron [Wood 2006]
Cloning in Danio rerio: TA-cloned for sequencing, subcloned into pFLAG-CMV-6a for transfection of HEK293 cells [Wood 2006]
Application in Danio rerio: medicine (mutations in the SPG4 gene, spastin is the SPG4 gene product, are the most common cause of autosomal dominant hereditary spastic paraplegia, HSP) [Wood 2006]
Reaction and mechanism in Actinocoryne sp.: n ATP + n H2O + a microtubule = n ADP + n phosphate + (n+1) alpha/beta tubulin heterodimers (another member of the AAA-ATPase family, active in splitting microtubules into tubulin dimers in the centrosome) [McNally 1993]
Natural substrates and products in Actinocoryne sp.: ATP + H2O -> ADP + phosphate [McNally 1993]; GTP + H2O -> GDP + phosphate [McNally 1993]
Localisation in Actinocoryne sp.: cytoplasm [McNally 1993]; endoplasmic reticulum [McNally 1993]; Golgi apparatus [McNally 1993]
Subunits in Actinocoryne sp.: dimer [McNally 1993]
Reaction and mechanism in Saccharomyces cerevisiae: n ATP + n H2O + a microtubule = n ADP + n phosphate + (n+1) alpha/beta tubulin heterodimers (another member of the AAA-ATPase family, active in splitting microtubules into tubulin dimers in the centrosome) [Hartman 1998]
Natural substrates and products in Saccharomyces cerevisiae: ATP + H2O -> ADP + phosphate [Hartman 1998]; GTP + H2O -> GDP + phosphate [Hartman 1998]
Reaction and mechanism in Spisula solidissima: n ATP + n H2O + a microtubule = n ADP + n phosphate + (n+1) alpha/beta tubulin heterodimers (another member of the AAA-ATPase family, active in splitting microtubules into tubulin dimers in the centrosome) [McNally 1993]
Natural substrates and products in Spisula solidissima: ATP + H2O -> ADP + phosphate [McNally 1993]; GTP + H2O -> GDP + phosphate [McNally 1993]
Reaction and mechanism in Dictyostelium sp.: n ATP + n H2O + a microtubule = n ADP + n phosphate + (n+1) alpha/beta tubulin heterodimers (another member of the AAA-ATPase family, active in splitting microtubules into tubulin dimers in the centrosome) [Hartman 1998]
Natural substrates and products in Dictyostelium sp.: ATP + H2O -> ADP + phosphate [Hartman 1998]; GTP + H2O -> GDP + phosphate [Hartman 1998]
Reaction and mechanism in Drosophila sp. (in: flies): n ATP + n H2O + a microtubule = n ADP + n phosphate + (n+1) alpha/beta tubulin heterodimers (another member of the AAA-ATPase family, active in splitting microtubules into tubulin dimers in the centrosome) [Hartman 1998, Quarmby 2000]
Natural substrates and products in Drosophila sp. (in: flies): ATP + H2O -> ADP + phosphate [Hartman 1998, Quarmby 2000]; GTP + H2O -> GDP + phosphate [Hartman 1998, Quarmby 2000]
Reaction and mechanism in Arabidopsis sp.: n ATP + n H2O + a microtubule = n ADP + n phosphate + (n+1) alpha/beta tubulin heterodimers (another member of the AAA-ATPase family, active in splitting microtubules into tubulin dimers in the centrosome) [Quarmby 2000]
Natural substrates and products in Arabidopsis sp.: ATP + H2O -> ADP + phosphate [Quarmby 2000]; GTP + H2O -> GDP + phosphate [Quarmby 2000]
Reaction and mechanism in Echinoidea: n ATP + n H2O + a microtubule = n ADP + n phosphate + (n+1) alpha/beta tubulin heterodimers (model of enzyme activity based on defect-containing microtubules) [Davis 2002]
Natural substrates and products in Echinoidea: enzyme acts on defects in microtubule lattice, promotes loss of tubulin at the defect site until the two microtubule segments are held together so weakly that mechanically unconstrained microtubules kink at the defect site [Davis 2002]
Natural substrates and products in Tetrahymena thermophila CU428.2: ATP + H2O + microtubule -> ADP + phosphate + alpha/beta tubulin heterodimers (katanin-dependent severing of microtubules is important for proper execution of key cellular activities including cell division, migration, and differentiation) [Waclawek 2017]
Substrates and products in Tetrahymena thermophila CU428.2: ATP + H2O + microtubule -> ADP + phosphate + alpha/beta tubulin heterodimers (activity of katanin requires specific domains of both p60 KAT1p catalytic subunit and p80 KAT3p regulatory subunit. In addition to its activating role, p80 can also contribute to the inhibition of p60 KAT1p. Increased levels of tubulin polyglutamylation correlates with a relocalization of p60 KAT1p to glutamylated microtubules, suggesting that binding of katanin subunits to microtubules is regulated differently and that initial binding of katanin p60 KAT1p but not p80 KAT3p is stimulated by glutamylation) [Waclawek 2017]

Enzyme: EC 5.6.1.1: microtubule-severing ATPase.
Protein in Mus musculus: mouse, neuroblastoma [McNally 1998]; studied in [Toyo-Oka 2005, Iwaya 2010, Jiang 2018]; Katna1 (Q9WV86) [Iwaya 2012]; Katna1 (Q9WV86), Katnb1 (Q8BG40) (Q9WV86: p60 ATPase-containing subunit, Q8BG40: p80 subunit) [Rezabkova 2017]
Names used in Mus musculus: katanin [Toyo-Oka 2005, Iwaya 2012]; katanin p60 [Toyo-Oka 2005, Iwaya 2010]; katanin p60 microtubule-severing protein [Toyo-Oka 2005]; microtubule-severing ATPase [Toyo-Oka 2005]; P60 [Toyo-Oka 2005]; kp60-NTD [Iwaya 2010]; P60-katanin [Iwaya 2012]; p60 katanin [Jiang 2018]
Protein in Strongylocentrotus purpuratus: sea urchin [McNally 1993, McNally 1996, Hartman 1998, Lohret 1998, McNally 1998, Lohret 1999, Ahmad 1999]
Names used in Strongylocentrotus purpuratus: microtubule-stimulated ATPase [McNally 1993]; p81-p60 [McNally 1993]
Protein in Chlamydomonas reinhardtii: studied in [McNally 1993, McNally 1998, Lohret 1999, Quarmby 2000]; strains 137c, cc620 and cc621 [Lohret 1998]; Q6PLH8 (homologue of katanin p80 subunit) [Dymek 2004]
Names used in Chlamydomonas reinhardtii: Pf15 [Dymek 2004]
Protein in Oryza sativa: studied in [Komorisono 2005]
Names used in Oryza sativa: DGL1 [Komorisono 2005]; katanin [Komorisono 2005]; microtubule-severing protein [Komorisono 2005]; rice KTN1 [Komorisono 2005]
Protein in Xenopus laevis: studied in [McNally 1993, McNally 1996, Hartman 1998, Lohret 1998, McNally 1998, Lohret 1999, Quarmby 2000, McNally 2002]; katna1 (Q9PUL2) (catalytic p60 subunit) [Bailey 2015]
Names used in Xenopus laevis: katanin [Bailey 2015]
Protein in Gallus gallus: chicken [McNally 1998]; studied in [Nurminsky 2007]
Names used in Gallus gallus: adseverin [Nurminsky 2007]; scinderin [Nurminsky 2007]
Protein in Tetrahymena thermophila: studied in [Waclawek 2017]
Names used in Tetrahymena thermophila: p60 KAT1p [Waclawek 2017]
Protein in Danio rerio: spast (Q6NW58) [Wood 2006]
Names used in Danio rerio: microtubule severing protein (shares homology with katanin) [Wood 2006]; spastin [Wood 2006]
Protein in Actinocoryne sp.: studied in [McNally 1993]
Protein in Saccharomyces cerevisiae: studied in [Hartman 1998]
Names used in Saccharomyces cerevisiae: Sug1p [Hartman 1998]
Protein in Spisula solidissima: studied in [McNally 1993]
Protein in Dictyostelium sp.: studied in [Hartman 1998]
Protein in Drosophila sp. (in: flies): studied in [Hartman 1998, Quarmby 2000]
Protein in Arabidopsis sp.: studied in [Quarmby 2000]
Protein in Echinoidea: recombinant enzyme expressed in Baculovirus/Sf9 system [Davis 2002]
Protein in Tetrahymena thermophila CU428.2: studied in [Waclawek 2017]
Protein in no activity in Saccharomyces cerevisiae: studied in [Quarmby 2000]
Protein in Arabidopsis thaliana ecotype Columbia: AAA1 (Q9SEX2) [Luptovciak 2017, Abu-Abied 2015]

References:
[McNally 1993] McNally, F.J.; Vale, R.D. Identification of katanin, an ATPase that severs and disassembles stable microtubules (1993), Cell, 75, 419-429.
[McNally 1996] McNally, F.J.; Okawa, K.; Iwamatsu, A.; Vale, R.D. Katanin, the microtubule-severing ATPase, is concentrated at centrosomes (1996), J. Cell Sci., 109, 561-567.
[Hartman 1998] Hartman, J.J.; Mahr, J.; McNally, K.; Okawa, K.; Iwamatsu, A.; Thomas, S.; Cheesman, S.; Heuser, J.; Vale, R.D.; McNally, F.J. Katanin, a microtubule-severing protein, is a novel AAA ATPase that targets to the centrosome using a WD40-containing subunit (1998), Cell, 93, 277-287.
[Lohret 1998] Lohret, T.A.; McNally, F.J.; Quarmby, L.M. A role for katanin-mediated axonemal severing during Chlamydomonas deflagellation (1998), Mol. Biol., 9, 1195-1207.
[McNally 1998] McNally, F.J.; Thomas, S. Katanin is responsible for the M-phase microtubule-severing activity in Xenopus eggs (1998), Mol. Biol., 9, 1847-1861.
[Lohret 1999] Lohret, T.A.; Zhao, L.; Quarmby, L.M. Cloning of Chlamydomonas p60 katanin and localization to the site of outer doublet severing during deflagellation (1999), Cell Motil. Cytoskeleton, 43, 221-231.
[Ahmad 1999] Ahmad, F.J.; Yu, W.; McNally, F.J.; Baas, P.W. An essential role for katanin in severing microtubules in the neuron (1999), J. Cell Biol., 145, 305-315.
[Quarmby 2000] Quarmby, L. Cellular Samurai: katanin and the severing of microtubules (2000), J. Cell Sci., 113, 2821-2827.
[Davis 2002] Davis, L.J.; Odde, D.J.; Block, S.M.; Gross, S.P. The importance of lattice defects in katanin-mediated microtubule severing in vitro (2002), Biophys. J., 82, 2916-2927.
[McNally 2002] McNally, K.P.; Buster, D.; McNally, F.J. Katanin-mediated microtubule severing can be regulated by multiple mechanisms (2002), Cell Motil. Cytoskeleton, 53, 337-349.
[Dymek 2004] Dymek, E.E.; Lefebvre, P.A.; Smith, E.F. PF15p is the Chlamydomonas homologue of the katanin p80 subunit and is required for assembly of flagellar central microtubules (2004), Eukaryot. Cell, 3, 870-879.
[Nurminsky 2007] Nurminsky, D.; Magee, C.; Faverman, L.; Nurminskaya, M. Regulation of chondrocyte differentiation by actin-severing protein adseverin (2007), Dev. Biol., 302, 427-437.
[Toyo-Oka 2005] Toyo-Oka, K.; Sasaki, S.; Yano, Y.; Mori, D.; Kobayashi, T.; Toyoshima, Y.Y.; Tokuoka, S.M.; Ishii, S.; Shimizu, T.; Muramatsu, M.; Hiraiwa, N.; Yoshiki, A.; Wynshaw-Boris, A.; Hirotsune, S. Recruitment of katanin p60 by phosphorylated NDEL1, an LIS1 interacting protein, is essential for mitotic cell division and neuronal migration (2005), Hum. Mol. Genet., 14, 3113-3128.
[Wood 2006] Wood, J.D.; Landers, J.A.; Bingley, M.; McDermott, C.J.; Thomas-McArthur, V.; Gleadall, L.J.; Shaw, P.J.; Cunliffe, V.T. The microtubule-severing protein Spastin is essential for axon outgrowth in the zebrafish embryo (2006), Hum. Mol. Genet., 15, 2763-2771.
[Komorisono 2005] Komorisono, M.; Ueguchi-Tanaka, M.; Aichi, I.; Hasegawa, Y.; Ashikari, M.; Kitano, H.; Matsuoka, M.; Sazuka, T. Analysis of the rice mutant dwarf and gladius leaf 1. Aberrant katanin-mediated microtubule organization causes up-regulation of gibberellin biosynthetic genes independently of gibberellin signaling (2005), Plant Physiol., 138, 1982-1993.
[Iwaya 2010] Iwaya, N.; Kuwahara, Y.; Fujiwara, Y.; Goda, N.; Tenno, T.; Akiyama, K.; Mase, S.; Tochio, H.; Ikegami, T.; Shirakawa, M.; Hiroaki, H. A common substrate recognition mode conserved between katanin p60 and VPS4 governs microtubule severing and membrane skeleton reorganization (2010), J. Biol. Chem., 285, 16822-16829.
[Iwaya 2012] Iwaya, N.; Akiyama, K.; Goda, N.; Tenno, T.; Fujiwara, Y.; Hamada, D.; Ikura, T.; Shirakawa, M.; Hiroaki, H. Effect of Ca2+ on the microtubule-severing enzyme p60-katanin. Insight into the substrate-dependent activation mechanism (2012), FEBS J., 279, 1339-1352.
[Bailey 2015] Bailey, M.E.; Sackett, D.L.; Ross, J.L. Katanin severing and binding microtubules are inhibited by tubulin carboxy tails (2015), Biophys. J., 109, 2546-2561 .
[Luptovciak 2017] Luptovciak, I.; Samakovli, D.; Komis, G.; Samaj, J. KATANIN 1 is essential for embryogenesis and seed formation in Arabidopsis (2017), Front. Plant Sci., 8, 728 .
[Waclawek 2017] Waclawek, E.; Joachimiak, E.; Hall, M.H.; Fabczak, H.; Wloga, D. Regulation of katanin activity in the ciliate Tetrahymena thermophila (2017), Mol. Microbiol., 103, 134-150 .
[Abu-Abied 2015] Abu-Abied, M.; Mordehaev, I.; Sunil Kumar, G.B.; Ophir, R.; Wasteneys, G.O.; Sadot, E. Analysis of microtubule-associated-proteins during IBA-mediated adventitious root induction reveals KATANIN dependent and independent aterations of expression patterns (2015), PLoS ONE, 10, e0143828 .
[Rezabkova 2017] Rezabkova, L.; Jiang, K.; Capitani, G.; Prota, A.E.; Akhmanova, A.; Steinmetz, M.O.; Kammerer, R.A. Structural basis of katanin p60 p80 complex formation (2017), Sci. Rep., 7, 14893 .
[Jiang 2018] Jiang, K.; Faltova, L.; Hua, S.; Capitani, G.; Prota, A.E.; Landgraf, C.; Volkmer, R.; Kammerer, R.A.; Steinmetz, M.O.; Akhmanova, A. Structural basis of formation of the microtubule minus-end-regulating CAMSAP-Katanin complex (2018), Structure, 26, 375-382.e4 .